# CRP/FNR family transcriptional regulator, polysaccharide utilization system transcription regulator
KEGG ortholog K21556
Symbol: malR

[Functional classification]
  KEGG Orthology (KO) > Brite Hierarchies > Protein families: genetic information processing > Transcription factors
  Transcription factors > Prokaryotic type > Helix-turn-helix > CRP/FNR family

[Cross-references]
  COG: COG0664

[References]
  Cho KH et al. New regulatory gene that contributes to control of Bacteroides thetaiotaomicron starch utilization genes. J Bacteriol 183:7198-205 (2001) PMID:11717279
